Organism: Pseudomonas aeruginosa PAO1
Location: Periplasmic
Specific function: iron ion binding, electron carrier activity, heme binding

Protein: probable cytochrome c (PA4571)